Zfp467 (MGI:MGI:1916160)
Organism: Mus musculus
Type: Gene Ontology causal activity model

Annotated activities:
- Zfp467 has DNA binding [direct assay: PMID 12426389]
- Zfp467 acts causally upstream of or within regulation of DNA-templated transcription [direct assay: PMID 12426389]
- Zfp467 has protein binding; input Stat3 [physical interaction: PMID 12426389]
Other statements:
- Zfp467 (located in nucleus) [direct assay: PMID 12426389]